Cofactor and Prosthetic Group Biosynthesis in Lactococcus lactis
Subsystem of OptFlux repository model iNF518, a genome-scale metabolic model of Lactococcus lactis. It holds 8 reactions and 8 genes.

1. dimethylallyltranstransferase, EC 2.5.1.1
   Dimethylallyl_diphosphate + Isopentenyl_diphosphate => Geranyl_diphosphate + Diphosphate  (cytoplasm)
   Genes: llmg_1689

2. geranyltranstransferase, EC 2.5.1.10
   Geranyl_diphosphate + Isopentenyl_diphosphate => Farnesyl_diphosphate + Diphosphate  (cytoplasm)
   Genes: llmg_1689

3. glutathione disulfide reductase
   2 Reduced_glutathione + NADP+ <=> Oxidized_glutathione + H + Nicotinamide adenine dinucleotide phosphate reduced  (cytoplasm)
   Genes: llmg_1702 Closed in the default model.

4. hydroxyethylthiazole kinase, EC 2.7.1.50
   4 Methyl 5 2 hydroxyethyl thiazole + ATP => 4 Methyl 5 2 phosphoethyl thiazole + ADP + H  (cytoplasm)
   Genes: llmg_1216

5. hydroxymethylpyrimidine kinase ATP, EC 2.7.1.49
   4 Amino 5 hydroxymethyl 2 methylpyrimidine + ATP => 4 Amino 2 methyl 5 phosphomethylpyrimidine + ADP + H  (cytoplasm)
   Genes: llmg_0463 or llmg_1217

6. NAD synthase nh4, EC 6.3.1.5, 6.3.5.1
   ATP + Deamino_NAD + Ammonium => AMP + H + NAD+ + Diphosphate  (cytoplasm)
   Genes: llmg_1470

7. pantothenate kinase, EC 2.7.1.33
   ATP + R Pantothenate => D 4 Phosphopantothenate + ADP + H  (cytoplasm)
   Genes: llmg_1058

8. thiamine diphosphokinase, EC 2.7.6.2
   ATP + Thiamin => AMP + H + Thiamine_diphosphate  (cytoplasm)
   Genes: llmg_2013

Genes: llmg_1689, llmg_1702, llmg_1216, llmg_0463, llmg_1217, llmg_1470, llmg_1058, llmg_2013